Sco-GEM: TCA cycle
Organism: Streptomyces coelicolor A3(2)
1 reaction and 1 gene.
The model file names no subsystems; reactions are grouped by the subsystem or pathway that their identifiers have in BiGG, VMH, KEGG or MetaCyc, so a group may be only a fragment of its pathway.

reaction | equation | compartment | EC | gene rule | PMID
PC: pyruvate carboxylase | ATP + Bicarbonate + Pyruvate -> ADP + H+ + Oxaloacetate + Phosphate | cytoplasm | 6.4.1.1 | SCO0546 | -